# Formate
KEGG compound C00058
Also called: Methanoic acid; Formic acid

Properties:
Formula: CH2O2
Exact mass: 46.0055
Mol weight: 46.03

Reactions:
Formate + NADP+ <=> CO2 + NADPH + H+ (R00134, EC 1.17.1.10)
Hydrogen cyanide + 2 H2O <=> Ammonia + Formate (R00152, EC 3.5.5.-)
Acetyl-CoA + Formate <=> CoA + Pyruvate (R00212, EC 2.3.1.54)
GTP + H2O <=> 7,8-Dihydroneopterin 3'-triphosphate + Formate (R00424, EC 3.5.4.16)
GTP + 4 H2O <=> Formate + 2,5-Diamino-6-(5-phospho-D-ribosylamino)pyrimidin-4(3H)-one + 2 Orthophosphate (R00425, EC 3.5.4.25)
ATP + Formate <=> ADP + Formyl phosphate (R00518, EC 2.7.2.6)
Formate + NAD+ <=> H+ + CO2 + NADH (R00519, EC 1.17.1.9)
Formyl-CoA + H2O <=> CoA + Formate (R00521, EC 3.1.2.10)
Oxalate <=> Formate + CO2 (R00522, EC 4.1.1.2)
Formamide + H2O <=> Formate + Ammonia (R00524, EC 3.5.1.49)
N-Formyl-L-glutamate + H2O <=> Formate + L-Glutamate (R00525, EC 3.5.1.68)
N-Formyl-L-aspartate + H2O <=> Formate + L-Aspartate (R00526, EC 3.5.1.15, 3.5.1.8)
S-Formylglutathione + H2O <=> Formate + Glutathione (R00527, EC 3.1.2.12)
Formaldehyde + NAD+ + H2O <=> Formate + NADH + H+ (R00604, EC 1.2.1.46)
2 Formaldehyde + H2O <=> Formate + Methanol (R00614, EC 1.2.98.1)
N-Formylmethionine + H2O <=> Formate + L-Methionine (R00653, EC 3.5.1.31)
(S)-Lactate <=> Formate + Acetaldehyde (R00753, EC 4.1.2.36)
Tetrahydrofolate + Formate + ATP <=> ADP + Orthophosphate + 10-Formyltetrahydrofolate (R00943, EC 6.3.4.3)
10-Formyltetrahydrofolate + H2O <=> Formate + Tetrahydrofolate (R00944, EC 3.5.1.10)
Formylanthranilate + H2O <=> Formate + Anthranilate (R00988, EC 3.5.1.9)
4-Hydroxyphenacyl alcohol + Oxygen <=> 4-Hydroxybenzoate + Formate (R01305, EC 1.13.11.41)
L-Formylkynurenine + H2O <=> Formate + L-Kynurenine (R01959, EC 3.5.1.9)
ATP + Formate + Dihydrofolate <=> ADP + Orthophosphate + 10-Formyldihydrofolate (R02238, EC 6.3.4.17)
19-Oxoandrost-4-ene-3,17-dione + Oxygen + [Reduced NADPH---hemoprotein reductase] <=> Estrone + Formate + [Oxidized NADPH---hemoprotein reductase] + H2O (R02351, EC 1.14.14.14)
N,N-Dimethylformamide + H2O <=> Dimethylamine + Formate (R02509, EC 3.5.1.56)
2-Hydroxy-2,4-pentadienoate + Formate <=> 2-Hydroxymuconate semialdehyde + H2O (R02604, EC 3.7.1.9)
19-Oxotestosterone + Oxygen + [Reduced NADPH---hemoprotein reductase] <=> Estradiol-17beta + Formate + [Oxidized NADPH---hemoprotein reductase] + H2O (R03087, EC 1.14.14.14)
Formate + 2 Ferricytochrome b1 <=> CO2 + 2 Ferrocytochrome b1 + 2 H+ (R03146, EC 1.2.2.1)
2,5-Dihydroxypyridine + Oxygen + H2O <=> Maleamate + Formate (R03204)
Formate + 2 Ferricytochrome c-553 <=> CO2 + 2 Ferrocytochrome c-553 + H+ (R03215, EC 1.17.2.3)
Aminoimidazole ribotide + S-Adenosyl-L-methionine <=> 4-Amino-2-methyl-5-(phosphooxymethyl)pyrimidine + 5'-Deoxyadenosine + L-Methionine + Formate + CO (R03472, EC 4.1.99.17)
Octadecanal + Oxygen + 2 NADPH + 2 H+ <=> Heptadecane + Formate + H2O + 2 NADP+ (R03728, EC 4.1.99.5)
Latia luciferin + Reduced acceptor + 2 Oxygen <=> Oxidized Latia luciferin + hn + Formate + Acceptor + CO2 + H2O (R03907, EC 1.14.99.21)
N-Formyl-L-methionylaminoacyl-tRNA + H2O <=> Formate + L-Methionylaminoacyl-tRNA (R04268, EC 3.5.1.88)
4-Imidazolone-5-propanoate + H2O <=> 4-Oxoglutaramate + Formate + Ammonia (R04283)
4-Carboxy-2-hydroxymuconate semialdehyde + H2O <=> 4-Methylene-2-oxoglutarate + Formate (R04488, EC 3.7.1.-)
5-Hydroxy-N-formylkynurenine + H2O <=> 5-Hydroxykynurenine + Formate (R04911, EC 3.5.1.9)
Formamidopyrimidine nucleoside triphosphate + H2O <=> 2,5-Diaminopyrimidine nucleoside triphosphate + Formate (R05046, EC 3.5.4.16)
2-Hydroxy-5-methyl-cis,cis-muconic semialdehyde + H2O <=> Formate + (4E)-2-Oxohexenoic acid (R05296, EC 3.7.1.9)
Formyl-L-methionyl peptide + H2O <=> Methionyl peptide + Formate (R05635, EC 3.5.1.88)
Lanosterol + 3 [Reduced NADPH---hemoprotein reductase] + 3 Oxygen <=> 4,4-Dimethyl-5alpha-cholesta-8,14,24-trien-3beta-ol + Formate + 3 [Oxidized NADPH---hemoprotein reductase] + 4 H2O (R05640, EC 1.14.14.154)
Obtusifoliol + 3 [Reduced NADPH---hemoprotein reductase] + 3 Oxygen <=> 4alpha-Methyl-5alpha-ergosta-8,14,24(28)-trien-3beta-ol + Formate + 3 [Oxidized NADPH---hemoprotein reductase] + 4 H2O (R05731, EC 1.14.14.154)
2-Hydroxy-5-methyl-cis,cis-muconic semialdehyde + H2O <=> Formate + 2-Hydroxy-cis-hex-2,4-dienoate (R05865, EC 3.7.1.9)
N-Cyclohexylformamide + H2O <=> Cyclohexylamine + Formate (R06940, EC 3.5.1.-)
Formate + ATP + 5'-Phosphoribosylglycinamide <=> ADP + Orthophosphate + 5'-Phosphoribosyl-N-formylglycinamide (R06974, EC 6.3.1.21)
Formate + ATP + 1-(5'-Phosphoribosyl)-5-amino-4-imidazolecarboxamide <=> ADP + Orthophosphate + 1-(5'-Phosphoribosyl)-5-formamido-4-imidazolecarboxamide (R06975, EC 6.3.4.23)
2-Oxobutanoate + CoA <=> Propanoyl-CoA + Formate (R06987, EC 2.3.1.54)
D-Ribulose 5-phosphate <=> L-3,4-Dihydroxybutan-2-one 4-phosphate + Formate (R07281, EC 4.1.99.12)
Formyl-CoA + Oxalate <=> Formate + Oxalyl-CoA (R07290, EC 2.8.3.16)
N-Benzylformamide + H2O <=> Formate + Benzylamine (R07303, EC 3.5.1.91)
1,2-Dihydroxy-5-(methylthio)pent-1-en-3-one + Oxygen <=> 3-(Methylthio)propanoate + Formate + CO (R07363, EC 1.13.11.53)
1,2-Dihydroxy-5-(methylthio)pent-1-en-3-one + Oxygen <=> 4-Methylthio-2-oxobutanoic acid + Formate (R07364, EC 1.13.11.54)
Undecaprenyl phosphate alpha-L-Ara4FN + H2O <=> Undecaprenyl phosphate alpha-L-Ara4N + Formate (R07662, EC 3.5.1.-)
2,6-Dihydroxynicotinate + H2O + Oxygen <=> Maleamate + CO2 + Formate (R07983)
Formylmethanofuran + H2O <=> Formate + Methanofuran (R08060, EC 1.2.7.12)
N-Formyldemecolcine + H2O <=> Demecolcine + Formate (R08451)
2-Hydroxyethylphosphonate + Oxygen <=> Hydroxymethylphosphonate + Formate (R08864, EC 1.13.11.72)
Formate <=> CO2 (R09094)
N-Formylmaleamic acid + H2O <=> Maleamate + Formate (R09126, EC 3.5.1.106)
TCE epoxide <=> Formate (R09145)
Trichloroethene + Oxygen + 2 H2O + NADH + H+ <=> 2 Formate + 3 Hydrochloric acid + NAD+ (R09152, EC 1.14.12.11)
cis-4-(8-Hydroxypyren-7-yl)-2-oxobut-3-enoate <=> 10-Oxabenzo[def]chrysen-9-one + Formate (R09185, EC 4.1.3.-)
2-Amino-5-formylamino-6-(5-phospho-D-ribosylamino)pyrimidin-4(3H)-one + H2O <=> 2,5-Diamino-6-(5-phospho-D-ribosylamino)pyrimidin-4(3H)-one + Formate (R09374, EC 3.5.1.102)
Formate + Oxidized hydrogenase <=> CO2 + Reduced hydrogenase (R09481, EC 1.17.98.4)
Formate + Quinone <=> CO2 + Hydroquinone (R09494, EC 1.17.5.3)
2,3-Epoxy-2,3-dihydrobenzoyl-CoA + 2 H2O <=> 3,4-Didehydroadipyl-CoA semialdehyde + Formate (R09556, EC 4.1.2.44)
S-(Hydroxymethyl)mycothiol + NAD+ + H2O <=> Formate + Mycothiol + NADH + H+ (R10301, EC 1.1.1.306)
GTP + H2O <=> 7,8-Dihydroneopterin 2',3'-cyclic phosphate + Formate + Diphosphate (R10348, EC 3.5.4.39)
Paspaline B + NADPH + H+ + Oxygen <=> 12-Demethyl-11,12-dehydropaspaline + NADP+ + H2O + Formate (R10356, EC 1.14.13.-)
Terpendole E + 4 NADPH + 4 Oxygen + 4 H+ <=> 13-Desoxyterpendole I + Formate + 4 NADP+ + 5 H2O (R10376, EC 1.14.13.-)
Testosterone + 3 Oxygen + 3 [Reduced NADPH---hemoprotein reductase] <=> Estradiol-17beta + Formate + 4 H2O + 3 [Oxidized NADPH---hemoprotein reductase] (R10511, EC 1.14.14.14)
Androstenedione + 3 Oxygen + 3 [Reduced NADPH---hemoprotein reductase] <=> Estrone + Formate + 4 H2O + 3 [Oxidized NADPH---hemoprotein reductase] (R10515, EC 1.14.14.14)
Formate + Coenzyme F420 <=> CO2 + Reduced coenzyme F420 (R10797, EC 1.17.98.3)
7,8-Dihydroneopterin + Oxygen <=> 7,8-Dihydroxanthopterin + Formate + Glycolaldehyde (R11037, EC 1.13.11.81)
N-Formyl-4-amino-5-aminomethyl-2-methylpyrimidine + H2O <=> 4-Amino-5-aminomethyl-2-methylpyrimidine + Formate (R11313, EC 3.5.1.-)
Ribonucleoside triphosphate + Formate <=> Deoxynucleoside triphosphate + CO2 + H2O (R11592, EC 1.1.98.6)
GTP + Formate <=> dGTP + CO2 + H2O (R11633, EC 1.1.98.6)
ATP + Formate <=> dATP + CO2 + H2O (R11634, EC 1.1.98.6)
UTP + Formate <=> dUTP + CO2 + H2O (R11635, EC 1.1.98.6)
CTP + Formate <=> dCTP + CO2 + H2O (R11636, EC 1.1.98.6)
2 Formate + NAD+ + 2 Oxidized ferredoxin <=> 2 CO2 + NADH + H+ + 2 Reduced ferredoxin (R11818, EC 1.17.1.11)
Aminoimidazole ribotide + S-Adenosyl-L-methionine + Reduced acceptor <=> 5-Hydroxybenzimidazole + 5'-Deoxyadenosine + L-Methionine + Formate + Ammonia + Orthophosphate + Acceptor (R11919, EC 4.1.99.23)
Coenzyme B + Coenzyme M + 2 Reduced ferredoxin + 2 CO2 + 2 H+ <=> Coenzyme M 7-mercaptoheptanoylthreonine-phosphate heterodisulfide + 2 Oxidized ferredoxin + 2 Formate (R11944, EC 1.8.98.6)
14alpha-Methylsteroid + 3 [Reduced NADPH---hemoprotein reductase] + 3 Oxygen <=> Delta14-Steroid + Formate + 3 [Oxidized NADPH---hemoprotein reductase] + 4 H2O (R12118, EC 1.14.14.154)
14alpha-Formylsteroid + [Reduced NADPH---hemoprotein reductase] + Oxygen <=> Delta14-Steroid + Formate + [Oxidized NADPH---hemoprotein reductase] + H2O (R12121, EC 1.14.14.154)
14alpha-Methylsteroid + 6 Reduced ferredoxin + 6 H+ + 3 Oxygen <=> Delta14-Steroid + Formate + 6 Oxidized ferredoxin + 4 H2O (R12317, EC 1.14.15.36)
14alpha-Formylsteroid + 2 Reduced ferredoxin + 2 H+ + Oxygen <=> Delta14-Steroid + Formate + 2 Oxidized ferredoxin + H2O (R12322, EC 1.14.15.36)
Lanosterol + 6 Reduced ferredoxin + 6 H+ + 3 Oxygen <=> 4,4-Dimethyl-5alpha-cholesta-8,14,24-trien-3beta-ol + Formate + 6 Oxidized ferredoxin + 4 H2O (R12323, EC 1.14.15.36)
Hydroxymethylphosphonate + Oxygen <=> Formate + Orthophosphate (R12451, EC 1.13.11.89)
CO2 + Hydrogen <=> Formate (R12754, EC 1.17.98.5, 1.17.98.-)
17-Dehydropreakuammicine hydrate <=> Akuammicine + Formate (R13331, EC 1.14.19.80)
(19E)-Geissoschizine + Oxygen + [Reduced NADPH---hemoprotein reductase] <=> Akuammicine + Formate + [Oxidized NADPH---hemoprotein reductase] + H2O (R13381, EC 1.14.19.80)

Pathways:
Phosphonate and phosphinate metabolism (map00440)
Pyruvate metabolism (map00620)
Chloroalkane and chloroalkene degradation (map00625)
Glyoxylate and dicarboxylate metabolism (map00630)
Methane metabolism (map00680)
Carbon fixation pathways in prokaryotes (map00720)
Nitrogen metabolism (map00910)
Metabolic pathways (map01100)
Microbial metabolism in diverse environments (map01120)
Carbon metabolism (map01200)
Degradation of aromatic compounds (map01220)

Modules:
Reductive acetyl-CoA pathway (Wood-Ljungdahl pathway) (M00377)

Classification:
Compounds with biological roles > Organic acids > Carboxylic acids > Monocarboxylic acids
Lipids > FA  Fatty acyls > FA01 Fatty Acids and Conjugates > FA0101 Straight chain fatty acids

Cross-references:
CAS: 64-18-6
PubChem: 3358
LIPIDMAPS: LMFA01010040
KNApSAcK: C00001182
PDB-CCD: FMT[PDBj]
NIKKAJI: J1.402H
